N-Methylflindersine
KEGG compound C10731
Also called: 5H-Pyrano(3,2-c)quinolin-5-one, 2,6-dihydro-2,2,6-trimethyl-

Properties
  Formula: C15H15NO2
  Exact mass: 241.1103
  Mol weight: 241.28

Classification
  Phytochemical compounds > Alkaloids > Alkaloids derived from tryptophan and anthranilic acid > Quinoline alkaloids

Cross-references
  CAS: 50333-13-6
  PubChem: 12914
  ChEBI: 7315
  KNApSAcK: C00002189
  NIKKAJI: J45.030H
